CTP biosynthesis via de novo pathway in Shewanella amazonensis (strain ATCC BAA-1098 / SB2B)

Class: Pyrimidine metabolism

Sub-pathway: UDP from UMP (UMPK route)
Step 1 of 1: Uridylate kinase, gene pyrH (Sama_1141), UniProt A1S4P2, EC 2.7.4.22
  UMP + ATP = UDP + ADP [RHEA:24400]
  Regulation: Allosterically activated by GTP. Inhibited by UTP.
  Location: Cytoplasm
  Evidence for the pathway: by sequence model

Sub-pathway: CTP from UDP
Step 2 of 2: CTP synthase, gene pyrG (Sama_1035), UniProt A1S4D6, EC 6.3.4.2
  UTP + L-glutamine + ATP + H2O = CTP + L-glutamate + ADP + phosphate + 2 H(+) [RHEA:26426]
  L-glutamine + H2O = L-glutamate + NH4(+) [RHEA:15889]
  UTP + NH4(+) + ATP = CTP + ADP + phosphate + 2 H(+) [RHEA:16597]
  Regulation: Allosterically activated by GTP, when glutamine is the substrate; GTP has no effect on the reaction when ammonia is the substrate. The allosteric effector GTP functions by stabilizing the protein conformation that binds the tetrahedral intermediate(s) formed during glutamine hydrolysis. Inhibited by the product CTP, via allosteric rather than competitive inhibition.
  Function: Catalyzes the ATP-dependent amination of UTP to CTP with either L-glutamine or ammonia as the source of nitrogen. Regulates intracellular CTP levels through interactions with the four ribonucleotide triphosphates.
  Evidence for the pathway: by sequence model
